Automatic matches of the figure's words to Homo sapiens gene names (unchecked): CDH1, CTNNB1, RHO, LIMD1, TRIP6, AMOT, MST1, SRC, NF2, PDK1, LATS2, LATS1, DNMT3B, WBP2, NCOR2, VGLL3, FOXA1, GATA3, ARSD

Caption: YAP mediates cellular mechanical signals(A) Actin cytoskeleton. External forces are delivered via the extracellular matrix to integrins and adhesion proteins and induce F-actin assembly. F-actin prevents AMOT from binding to SAV-MST1/2. This prevents SAV-MST1/2 from activating LATS1/2 via MOB1, and YAP/TAZ cannot be phosphorylated by LATS, thus allowing them to freely enter the nucleus. (B) Adherent junctions. E-cadherin binds β-catenin to α-catenin and actin stress fibers under high mechanical tension/low cell density stimulation. The conformational change of β-catenin increases its binding to LIMD1 and vinculin. LIMD1 inhibits LATS1/2, and vinculin recruits TRIP6 to compete with MOB1 to bind to LATS1/2. The inhibition of LIMD1 and TRIP6 on LATS1/2 leads to the free translocation of YAP/TAZ to the nucleus. (C) Focal adhesions. When integrins bind to a harder extracellular matrix, they trigger the activation of focal adhesion signals driven by focal adhesion kinase (FAK) and SRC tyrosine kinase. FAK and SRC can directly phosphorylate MOB1 and LATS1/2, respectively, to inhibit their activity. They also enhance the nuclear translocation of YAP by inhibiting the activity of LATS1/2 via other signaling pathways, such as the FAK-SRC-PI3K-PDK1 pathway. (D) Nuclear membrane. Increased matrix stiffness causes the focal junctions of the cell membrane to connect to the LINC complex on the nuclear membrane via F-actin, leading to an increase in contraction force and flattening of the nucleus. Stronger permeability of nuclear pores leads to an increase in nuclear YAP level
Paper: Crosstalk between YAP/TAZ and ERα in mechanical and hormonal signaling in the skeletal system. Ruiying Han, et al. Acta Biochim Biophys Sin (Shanghai). 2026 Mar 25;58(3). PMC13059765, F0
Pathway figure: Crosstalk between YAP/TAZ and ERA in mechanical and hormonal signaling in the skeletal system
